Automatic matches of the figure's words to Homo sapiens gene names (unchecked): PRKAG3, PRKAA1, PRKAG2, PRKACG, PRKAR1A, PRKACB, AXIN1, AXIN2, PRKAR1B, MTOR, RPTOR, PFKM, PRKAB2, PRKACA, PRKAA2, PRKAB1, PRKAR2A, NRAS, CRTC1, PRKAR2B, PRKAG1, KRAS, HRAS

Caption: V-ATPase integrates glycolytic signals to control cellular metabolism. (A) In yeast, glycolysis activates RAS/PKA and PFK-1, facilitating V1Vo assembly/activity via RAVE and aldolase. Glucose-induced V-ATPase assembly and PKA activation may function in a positive feedback loop enhancing V1Vo assembly (left). V-ATPase is also necessary for TORC1 phosphorylation of the protein kinase Sch9p, which stimulates metabolism in response to glucose. The V-ATPase-TORC1 interplay is reciprocal. After glucose removal, Snf1p (yeast AMPK) phosphorylates Sch9p, and may participate in a negative feedback response to disassemble V-ATPase (right). (B) In mammals, glucose removal facilitates assembly of a lysosomal AXIN/LKB1/aldolase protein complex to activate AMPK. Activation of AMPK pulls the V-ATPase-Ragulator complex away from mTORC1 and leads to mTORC1 inactivation (left). Glycolytic F1,6BP binds to aldolase, disrupting the lysosomal AMPK activating complex and activating mTORC1 when glucose is available (right).
Paper: Reciprocal Regulation of V-ATPase and Glycolytic Pathway Elements in Health and Disease. Summer R. Hayek, et al. Front Physiol. 2019;10:127. PMC6384264, F3
Pathway figure: V-ATPase integrates glycolytic signals to control cellular metabolism
